MNXR177423: RXN-9149.c

Reaction: trichloroethene + 2 H2O = trichloroacetate
Not balanced or not checked.
Compounds:
- trichloroethene (MNXM1198; chebi:16602), C2HCl3, charge 0, SMILES ClC=C(Cl)Cl
- H2O (WATER; mnx:WATER), H2O, charge 0, SMILES [H]O[H]
- trichloroacetate (MNXM3108; chebi:27455), C2Cl3O2, charge -1, SMILES O=C([O-])C(Cl)(Cl)Cl

The same reaction in each source database:
- ModelSEED rxn25395 (RXN-9149.c): 2 H2O + TCE = 5 H+ + Trichloroacetate
